Ortholog: dihydrodaidzein reductase
KEGG ortholog K26070
Symbol: dhdr
EC: 1.1.1.-

Reactions catalysed:
(S)-Dihydrodaidzein + NADPH + H+ <=> (3S,4R)-Tetrahydrodaidzein + NADP+ (R13056)

Pathways:
Degradation of flavonoids (map00946)
Metabolic pathways (map01100)

Modules:
Equol biosynthesis, daidzein => equol (M00966)

Cross-references:
COG: COG1028

References:
Shimada Y et al. Identification of two novel reductases involved in equol biosynthesis in Lactococcus strain 20-92. J Mol Microbiol Biotechnol 21:160-72 (2011) doi:10.1159/000335049
Kawada Y et al. The production of S-equol from daidzein is associated with a cluster of three genes in Eggerthella sp. YY7918. Biosci Microbiota Food Health 35:113-21 (2016) doi:10.12938/bmfh.2015-023
